Glycogen storage disease type XI
KEGG disease H01946
Also called: Lactate dehydrogenase A deficiency
Category: Inherited metabolic disorder

Glycogen storage disease type XI (GSD-XI) is an autosomal recessive disorder of glycogen metabolism. GSD-XI is caused by mutations in the LDHA gene, which encodes lactate dehydrogenase.

Genes
LDHA (lactate dehydrogenase A)

Pathways
Glycolysis / Gluconeogenesis (hsa00010)

Networks
Glycogen metabolism (nt06017)

Parent group
Glycogen storage disease
Muscle glycogen storage disease

Classification
Human diseases in ICD-11 classification > 05 Endocrine, nutritional or metabolic diseases > Metabolic disorders > Inborn errors of metabolism > 5C51  Inborn errors of carbohydrate metabolism
Pathway-based classification of diseases > Carbohydrate metabolism > nt06017  Glycogen metabolism

Cross-references
ICD-11: 5C51.3
MeSH: C538133
OMIM: 612933

References
Maekawa M et al. Molecular characterization of genetic mutation in human lactate dehydrogenase-A (M) deficiency. Biochem Biophys Res Commun 168:677-82 (1990) PMID:2334430
Kanno T et al. Lactate dehydrogenase M-subunit deficiency: a new type of hereditary exertional myopathy. Clin Chim Acta 173:89-98 (1988) PMID:3383424
